Regulation microneme secretion and invasion

Organism: Plasmodium falciparum 3D7
Source: Malaria Parasite Metabolic Pathways (MPMP)

Category: Cell-Cell Interactions > Invasion

Roles in the map and the genes that fill them:
- CDPK1 (EC 2.7.11.1): PF3D7_0217500 (Calcium-dependent protein kinases; CDPK1)
- DHHC (EC 2.3.1.225): PF3D7_0303400 (palmitoyltransferase)
- DHHC (EC 2.3.1.-): PF3D7_0528400 (palmitoyltransferase); PF3D7_0609800 (palmitoyltransferase, putative); PF3D7_1121000 (palmitoyltransferase DHHC3)
- PLC (EC 3.1.4.11): PF3D7_1013500 (phosphoinositide-specific phospholipase C)
